Relations of Homo sapiens HAO2-IT1 in Comparative Toxicogenomics Database, through Pathway Commons

HAO2-IT1 is affected by propofol [PMID 35238236].